Angiotensin peptide synthesis and cyclic nucleotide modulation in sympathetic stellate ganglia
Angiotensin peptide synthesis and cyclic nucleotide modulation in sympathetic stellate ganglia. Emma N. Bardsley, et al. J Mol Cell Cardiol. 2020 Jan;138:234-243. PMC7049903, F5

Model diagram depicts angiotensin synthesis and pre- and post-synaptic signaling pathways.In sympathetic stellate neurons, the classical pathway for Angiotensin II (AngII) synthesis occurs by sequential enzymatic cleavage of Angiotensinogen (Agt) by renin and Angiotensin Converting Enzymes (ACE). AngII is hydrolyzed by ACE2 producing the bioactive metabolite of Angiotensin 1–7 (Ang1–7). We identified the presence of precursors and transcripts encoding these enzymes and depict here a proposed model for angiotensin synthesis (a). We also identified the presence of AngII and Ang1–7 receptors on sympathetic stellate ganglia of human and rat. AngII has been shown to elevate intracellular Ca2+ and enhance noradrenaline release via actions at AT1R [,]. Conversely Ang1–7-dependent activation of its cognate receptor, Mas R, has been shown to couple to NO in the brain and several other receptor sites []. In this study, we show that administration of both AngII and Ang1–7 elevate cGMP in the rat stellate ganglia. We and others have previously demonstrated the importance of NO-cGMP signaling in reducing [Ca2+]i [,] and end-organ transmission in peripheral sympathetic stellate nerves [,,,] although the effects of Ang1–7 may be biphasic []. Dotted lines indicate intermediates in these intracellular signaling pathway. Several effects of AngII and Ang1–7 on the myocardium have been established [,, , , , ].

Automatic matches of the figure's words to Homo sapiens gene names (unchecked): AGT, ACE, ACE2, AR
